# ELSPBP1
Organism: Homo sapiens
Identifier: Q96BH3
Protein name: Epididymal sperm-binding protein 1

Regulation collected from pathway and interaction resources:
Binding partners, no direction known: HAND2 [Cui2007, Wang]; MEF2C [Cui2007, Wang]; NFATC1 [Cui2007, Wang]; NKX2-5 [Cui2007, Wang]; TAL1 [HINT, HPRD; PMID 11118214, 8159721]

Intercellular roles and location: ecm, extracellular, secreted
NetPath pathways: Inhibitor of differentiation (ID)